Inhibition, Deiodinase 1 leads to Reduced, Posterior swim bladder inflation
Key event relationship 1044, AOP-Wiki
Upstream event: Inhibition, Deiodinase 1
Downstream event: Reduced, Posterior swim bladder inflation

Taxa (evidence): zebrafish (high), fathead minnow (high)
Life stages: Embryo (high)
Sex: Unspecific (moderate)

Part of:
- Deiodinase 1 inhibition leading to increased mortality via reduced posterior swim bladder inflation (AOP 157)

Description:
The two major thyroid hormones are thyroxine (T4) and the more biologically active triiodothyronine (T3), both iodinated derivatives of tyrosine. Active and inactive THs are tightly regulated by enzymes called iodothyronine deiodinases (DIO). The activation occurs via outer ring deiodination (ORD), i.e. removing iodine from the outer, phenolic ring of T4 to form T3, while inactivation occurs via inner ring deiodination (IRD), i.e. removing iodine from the inner tyrosol ring of T4 or T3.
Three types of iodothyronine deiodinases (DIO1-3) have been described in vertebrates that activate or inactivate THs and are therefore important mediators of TH action. All deiodinases are integral membrane proteins of the thioredoxin superfamily that contain selenocysteine in their catalytic centre. Type I deiodinase is capable of converting T4 into T3, as well as to convert rT3 to the inactive thyroid hormone 3,3’ T2, through outer ring deiodination. rT3, rather than T4, is the preferred substrate for DIO1. furthermore, DIO1 has a very high Km (µM range, compared to nM range for DIO2) (Darras and Van Herck, 2012). Type II deiodinase (DIO2) is only capable of ORD activity with T4 as a preferred substrate (i.e., activation of T4 tot T3). DIO3 can inner ring deiodinate T4 and T3 to the inactive forms of THs, reverse T3, (rT3) and 3,3’-T2 respectively (Darras and Van Herck, 2012).
Since swim bladder development and/or inflation is regulated by thyroid hormones, decreased T3 levels are expected to result in impaired posterior chamber inflation. Because of the high Km and preference for rT3 as a substrate, the importance of DIO1 in activating T4 to T3 in a physiological situation is likely limited. The role of inhibition of DIO1 in decreasing T3 levels and impairing posterior chamber inflation may therefore be limited.

Weight of evidence:
There is convincing evidence that inhibition of DIO activity, either through specific knockdown or through chemical exposure, results in impaired posterior chamber inflation, but the underlying mechanisms are not completely understood, including the relative importance of DIO1 and DIO2. Based on current evidence, it seems that DIO2 is more important in regulating posterior chamber inflation. Due to the difficulty of measuring DIO activity in small fish embryos, quantitative linkages and temporal concordance have been difficult to establish. The quantitative understanding is currently based on a relationship between the classification of chemicals according to their in chemico DIO inhibitory potential (using a threshold and uncertainty zone) on the one hand, and occurence of in vivo effects on posterior chamber inflation on the other hand. Predictions based on this relationship have been proven highly successful. Therefore the evidence supporting this KER can be considered moderate.

Biological plausibility:
Inhibition of DIO 1 activity is widely accepted to reduce the conversion of T4 to the more biologically active T3. Thyroid hormones are known to be involved in development, especially in metamorphosis in amphibians and in embryonic-to-larval transition and larval-to-juvenile transition in fish. Inflation of the posterior swim bladder chamber is part of the embryonic-to-larval transition in fish, together with structural and functional maturation of the mouth and gastrointestinal tract, and resorption of the yolk sac. Together with empirical evidence, it is plausible to assume that posterior swim bladder inflation is under thyroid hormone regulation but scientific understanding is incomplete. It follows that disrupted conversion of T4 to T3 is likely to interfere with normal inflation of the posterior swim bladder chamber.

Empirical evidence:
Deiodinases are criticial for normal development. Several defects have already been reported in cases where the TH hormone balance is disturbed. Winata et al. (2009, 2010) reported reduced pigmentation, otic vesicle length and head-trunk angle in DIO1+2 and DIO2 knockdown fish. These effects were rescued after T3 supplementation, indicating the importance of T4 to T3 conversion by deiodinases.
Substantial evidence for the link between deiodinase inhibition and impaired posterior chamber inflation is available:
- Chang et al., (2012) established a base-line for TH levels during zebrafish development and observed peaks in whole-body T3 content at 5 dpf when the posterior chamber of the swim bladder inflates.
- Bagci et al. (2015) and Heijlen et al. (2013, 2014) reported that knockdown of DIO1+2 in zebrafish resulted in impairment of the inflation of the posterior chamber of the swim bladder.
- DIO1 and DIO2 mRNA has also been shown to be present in zebrafish swim bladder tissue at 96 hpf using whole mount in situ hybridization (Heijlen et al., 2013; Dong et al., 2013), suggesting a tissue-specific role of T3 in the inflation process of the posterior chamber.
- Exposure to propylthiouracil (PTU), a very potent DIO1 inhibitor, caused thyroid hypertrophy in X. leavis because of the inhibition of the peripheral conversion of T4 to T3 (Degitz et al., 2005), decreased serum T3 levels in the rat (Frumess and Larsen, 1975) and resulted in effects on posterior chamber inflation in zebrafish (Jomaa et al., 2014; Stinckens et al., 2018).
- After exposure of fathead minnows (Pimephales promelas) to the non-specific deiodinase inhibitor IOP from 1-6 dpf, Incidence and length of inflated posterior swim bladders were significantly reduced (Cavallin et al., 2017).

Uncertainties and inconsistencies:
The mode of action through which reduced DIO1 inhibition results in impaired posterior chamber inflation still needs to be elucidated.
Based on the developmental stages of the posterior chamber, several hypotheses could explain effects on posterior chamber inflation due to disrupted TH levels. A first hypothesis includes effects on the budding of the posterior chamber inflation. Secondly, the effect on posterior chamber inflation could also be caused by disturbing the formation and growth of the three tissue layers of this organ. It has been reported that the Hedgehog signalling pathwat plays an essential role in swim bladder development and is required for growth and differentiation of cells of the swim bladder. The Wnt/β-catenin signalling pathway is required for the organization and growth of all three tissue layers (Yin et al., 2011, 2012, Winata 2009, Kress et al., 2009). Both signalling pathways have been related to THs in amphibian and rodent species (Kress et al., 2009; Plateroti et al., 2006; Stolow and Shi, 1995). Several other hypotheses include effects on the successful initial inflation of the posterior chamber, effects on lactic acid production that is required for the maintenance of the swim bladder volume, or effects on the production of surfactant that is crucial to maintain the surface tension necessary for swim bladder inflation.
Another uncertainty lies in the relative importance of the different T4 actvating iodothyronine deiodinases (DIO1, DIO2) in regulating swim bladder inflation. Stinckens et al. (2018) showed that exposure of zebrafish embryos to seven strong DIO1 inhibitors (measured using in chemico enzyme inhibition assays), six out of seven compounds impaired posterior chamber inflation, but almost all of these compounds also inhibit DIO2. Tetrachlorobisphenol A (TCBPA), the only compound that inhibits DIO1 and not DIO2, had no effect on the posterior swim bladder.. Exposure to strong DIO2 inhibitors on the other hand affected posterior chamber inflation and/or surface area in all cases. These results suggest that DIO2 enzymes may play a more important role in swim bladder inflation compared to DIO1 enzymes. In the ToxCast DIO2 inhibition single concentration assay, 304 out of 1820 chemicals were positive and 177 of these were also positive for DIO1 inhibition (viewed on 5/7/2022). This complicates the distinction between the relative contribution of DIO1 and DIO2 inhibition to reduced swim bladder inflation. It has been previously suggested that DIO2 is the major contributor to TH activation in developing zebrafish embryos (Darras et al., 2015; Walpita et al., 2010). It has been shown that a morpholino knockdown targeting DIO1 mRNA alone did not affect embryonic development in zebrafish, while knockdown of DIO2 delayed progression of otic vesicle length, head-trunk angle and pigmentation index (Houbrechts et al., 2016; Walpita et al., 2010, 2009). DIO1 inhibition may only become essential in hypothyroidal circumstances, for example when DIO2 is inhibited or in case of iodine deficiency, in zebrafish (Walpita et al., 2010) and mice (Galton et al., 2009; Schneider et al., 2006).
Heijlen et al. (2015) reported histologically abnormal tissue layers in the swim bladder of DIO3 knockdown zebrafish. As reported in Bagci et al. (2015) and Heijlen et al. (2014), posterior chamber inflation was impaired in DIO3 knockdown zebrafish. DIO3 is a thyroid hormone inactivating enzyme, which would result in higher levels of T3. This indicates that not only too low, but also too high T3 levels, impact posterior chamber inflation. The underlying mechanism is currently unknown.

Quantitative understanding:
In chemico DIO1 inhibition assays were performed using potential thyroid disrupting compounds (Stinckens et al., 2018). Using dose-response curves, the IC50 values were determined and used to caterogize the chemicals according to their potency (strong, weak, uncertainty zone). For DIO1, 7 potent DIO1 inhibitors were selected, of which 6 caused an effect on posterior chamber inflation in zebrafish embryos, resulting in only 1 false positive prediction. One out of two compounds in the uncertainty zone impaired posterior chamber inflation. Finally, 2 out of 5 weak DIO1 inhibitors caused impaired posterior chamber inflation, resulting in 2 false negative predictions. The latter false negative predictions are potentially due to the fact that multiple AOPs can result in impaired swim bladder inflation.

Taxonomic applicability:
Taxonomic: Teleost fish can be divided in two groups according to swim bladder morphology: physoclistous (e.g., yellow perch, sea bass, striped bass) and physostomous (e.g., zebrafish and fathead minnow). Physostomous fish retain a duct between the digestive tract and the swim bladder during adulthood allowing them to gulp air at the surface to fill the swim bladder. In contrast, in physoclistous fish, once initial inflation by gulping atmospheric air at the water surface has occurred, the swim bladder is closed off from the digestive tract and swim bladder volume is regulated by gas secretion into the swim bladder (Woolley and Qin, 2010). Much of the evidence for impaired posterior chamber of the swim bladder currently comes from work on zebrafish and fathead minnow (Stinckens et al., 2018; Cavallin et al., 2017; Wang et al., 2020), but this KE is plausibly applicable across fish species with swim bladders, both physostomous and physoclistous.
Sex: This KE/KER is plausibly applicable to both sexes. Sex differences are not often investigated in tests using early life stages of fish. In Medaka, sex can be morphologically distinguished as soon as 10 days post fertilization. Females appear more susceptible to thyroid‐induced swim bladder dysfunction compared with males (Godfrey et al., 2019). In zebrafish and fathead minnow, it is currently unclear whether sex-related differences are important in determining the magnitude of the changes in this KE/KER. Zebrafish are undifferentiated gonochorists since both sexes initially develop an immature ovary (Maack and Segner, 2003). Immature ovary development progresses until approximately the onset of the third week. Later, in female fish immature ovaries continue to develop further, while male fish undergo transformation of ovaries into testes. Final transformation into testes varies among male individuals, however finishes usually around 6 weeks post fertilization. Since the posterior chamber inflates around 5 days post fertilization in zebrafish, when sex differentiation has not started yet, sex differences are expected to play a minor role. Fathead minnow gonad differentiation also occurs during larval development. Fathead minnows utilize a XY sex determination strategy and markers can be used to genotype sex in life stages where the sex is not yet clearly defined morphologically (Olmstead et al., 2011). Ovarian differentiation starts at 10 dph followed by rapid development (Van Aerle et al., 2004). At 25 dph germ cells of all stages up to the primary oocytes stage were present and at 120 dph, vitellogenic oocytes were present. The germ cells (spermatogonia) of the developing testes only entered meiosis around 90–120 dph. Mature testes with spermatozoa are present around 150 dph. Since the posterior chamber inflates around 6 days post fertilization (1 dph) in fathead minnows, sex differences are expected to play a minor role in the current AOP.
Life stage: This KER is only applicable to early embryonic development, which is the period where the posterior swim bladder chamber inflates.

References:
Bagci, E., Heijlen, M., Vergauwen, L., Hagenaars, A., Houbrechts, A.M., Esguerra, C.V.,Blust, R., Darras, V.M., Knapen, D., 2015. Deiodinase knockdown during early zebrafish development affects growth, development, energy metabolism,motility and phototransduction. PLoS One 10, e0123285, http://dx.doi.org/10.1371/journal.pone.0123285.
Cavallin, J.E., Ankley, G.T., Blackwell, B.R., Blanksma, C.A., Fay, K.A., Jensen, K.M., Kahl, M.D., Knapen, D., Kosian, P.A., Poole, S.T., Randolph, E.C., Schroeder, A.L., Vergauwen, L., Villeneuve, D.L., 2017. Impaired swim bladder inflation in early life stage fathead minnows exposed to a deiodinase inhibitor, iopanoic acid. Environmental Toxicology and Chemistry 36, 2942-2952.
Chang, J., Wang, M., Gui, W., Zhao, Y., Yu, L., Zhu, G., 2012. Changes in thyroidhormone levels during zebrafish development. Zool. Sci. 29, 181–184, http://dx.doi.org/10.2108/zsj.29.181.
Darras, V.M., Houbrechts, A.M., Van Herck, S.L.J., 2015. Intracellular thyroid hormone metabolism as a local regulator of nuclear thyroid hormone receptor-mediated impact on vertebrate development. Biochimica Et Biophysica Acta-Gene Regulatory Mechanisms 1849, 130-141.
Degitz, S.J., Holcombe, G.W., Flynn, K.M., Kosian, P.A., Korte, J.J., Tietge, J.E., 2005.Progress towards development of an amphibian-based screening assay usinXenopus laevis. Organismal and thyroidal responses to the model compounds6-propylthiouracil, methimazole, and thyroxine. Toxicol. Sci. 87, 353–364.
Dong, W., Macaulay, L., Kwok, K.W.H., Hinton, D.E., Stapleton, H.M., 2013. Using whole mount in situ hydridization to examine thyroid hormone deiodinase expression in embryonic and larval zebrafish: a tool for examining OH-BDE toxicity to early life stages. Aquat. Toxicol. 132–133, 190–199, http://dx.doi.org/10.1016/j.biotechadv.2011.08.021.Secreted.
Frumess, R.D., Larsen, P.R. 1975. Correlation of serum triiodothyronine (T3) and thyroxine (T4) with biological effects of thyroid hormone replacement in propylthiouracil-treated rats. Metabolism 24:4.
Galton, V.A., Schneider, M.J., Clark, A.S., St Germain, D.L., 2009. Life without thyroxine to 3,5,3'-triiodothyronine conversion: studies in mice devoid of the 5'-deiodinases. Endocrinology 150, 2957-2963.
Godfrey A, Hooser B, Abdelmoneim A, Sepulveda MS. 2019. Sex-specific endocrine-disrupting effects of three halogenated chemicals in japanese medaka. Journal of Applied Toxicology. 39(8):1215-1223.
Heijlen, M., Houbrechts, A.M., Bagci, E., Van Herck, S.L.J., Kersseboom, S., Esguerra,C.V., Blust, R., Visser, T.J., Knapen, D., Darras, V.M., 2014. Knockdown of type 3iodothyronine deiodinase severely perturbs both embryonic and early larval development in zebrafish. Endocrinology 155, 1547–1559, http://dx.doi.org/10.1210/en.2013-1660.
Heijlen, M., Houbrechts, A.M., Darras, V.M., 2013. Zebrafish as a model to study peripheral thyroid hormone metabolism in vertebrate development. Gen.Comp. Endocrinol. 188, 289–296, http://dx.doi.org/10.1016/j.ygcen.2013.04.004.
Houbrechts, A.M., Delarue, J., Gabriels, I.J., Sourbron, J., Darras, V.M., 2016. Permanent Deiodinase Type 2 Deficiency Strongly Perturbs Zebrafish Development, Growth, and Fertility. Endocrinology 157, 3668-3681.
Jomaa, B., Hermsen, S.A.B., Kessels, M.Y., Van Den Berg, J.H.J., Peijnenburg, A.A.C.M.,Aarts, J.M.M.J.G., Piersma, A.H., Rietjens, I.M.C.M., 2014. Developmental toxicity of thyroid-active compounds in a zebrafish embryotoxicity test. ALTEX 31,303–317, http://dx.doi.org/10.14573/altex.1402011.
Kress, E., Rezza, A., Nadjar, J., Samarut, J., Plateroti, M., 2009. The frizzled-relatedsFRP2 gene is a target of thyroid hormone receptor alfa1 and activates beta-catenin signaling in mouse intestine. J. Biol. Chem. 284, 1234–1241, http://dx.doi.org/10.1074/jbc.M806548200.
Mol, K.A., Van der Geyten, S., Burel, C., Kuhn, E.R., Boujard, T., Darras, V.M., 1998. Comparative study of iodothyronine outer ring and inner ring deiodinase activities in five teleostean fishes. Fish Physiology and Biochemistry 18, 253-266.
Nagabhushana A, Mishra RK. 2016. Finding clues to the riddle of sex determination in zebrafish. Journal of Biosciences. 41(1):145-155.
Olmstead AW, Villeneuve DL, Ankley GT, Cavallin JE, Lindberg-Livingston A, Wehmas LC, Degitz SJ. 2011. A method for the determination of genetic sex in the fathead minnow, pimephales promelas, to support testing of endocrine-active chemicals. Environmental Science & Technology. 45(7):3090-3095.
Plateroti, M., Kress, E., Mori, J.I., Samarut, J., 2006. Thyroid hormone receptor alpha1 directly controls transcription of the beta-catenin gene in intestinal epithelial cells. Mol. Cell. Biol. 26, 3204–3214, http://dx.doi.org/10.1128/MCB.26.8.3204.
Schneider, M.J., Fiering, S.N., Thai, B., Wu, S.Y., St Germain, E., Parlow, A.F., St Germain, D.L., Galton, V.A., 2006. Targeted disruption of the type 1 selenodeiodinase gene (Dio1) results in marked changes in thyroid hormone economy in mice. Endocrinology 147, 580-589.
Stinckens, E., Vergauwen, L., Ankley, G.T., Blust, R., Darras, V.M., Villeneuve, D.L., Witters, H., Volz, D.C., Knapen, D., 2018. An AOP-based alternative testing strategy to predict the impact of thyroid hormone disruption on swim bladder inflation in zebrafish. Aquatic Toxicology 200, 1-12. 10.1016/j.aquatox.2018.04.009.
Stolow, M.A., Shi, Y.B., 1995. Xenopus sonic hedgehog as a potential morphogen during embryogenesis and thyroid hormone-dependent metamorphosis.Nucleic Acids Res. 23, 2555–2562, http://dx.doi.org/10.1093/nar/23.13.2555.
Uchida, D., Yamashita, M., Kitano, T., Iguchi, T., 2002. Oocyte apoptosis during the transition from ovary-like tissue to testes during sex differentiation of juvenile zebrafish. Journal of Experimental Biology 205, 711-718.
van Aerle R, Runnalls TJ, Tyler CR. 2004. Ontogeny of gonadal sex development relative to growth in fathead minnow. Journal of Fish Biology. 64(2):355-369.
Walpita, C.N., Crawford, A.D., Darras, V.M., 2010. Combined antisense knockdown of type 1 and type 2 iodothyronine deiodinases disrupts embryonic development in zebrafish (Danio rerio). General and Comparative Endocrinology 166, 134-141.
Walpita, C.N., Crawford, A.D., Janssens, E.D., Van der Geyten, S., Darras, V.M., 2009. Type 2 iodothyronine deiodinase is essential for thyroid hormone-dependent embryonic development and pigmentation in zebrafish. Endocrinology 150, 530-539.
Wang JX, Shi GH, Yao JZ, Sheng N, Cui RN, Su ZB, Guo Y, Dai JY. 2020. Perfluoropolyether carboxylic acids (novel alternatives to pfoa) impair zebrafish posterior swim bladder development via thyroid hormone disruption. Environment International. 134.
Winata, C.L., Korzh, S., Kondrychyn, I., Korzh, V., Gong, Z. 2010. The role of vasulature and blood circulation in zebrafish swim bladder development. Dev. Biol. 10:3.
Winata, C.L., Korzh, S., Kondrychyn, I., Zheng, W., Korzh, V., Gong, Z. 2009. Development of zebrafish swimbladder: the requirement of Hedgehog signaling in specification and organization of the three tissue layers. Dev. Biol.331, 222–236, http://dx.doi.org/10.1016/j.ydbio.2009.04.035.
Woolley LD, Qin JG. 2010. Swimbladder inflation and its implication to the culture of marine finfish larvae. Reviews in Aquaculture. 2(4):181-190.
Yin, A., Korzh, S., Winata, C.L., Korzh, V., Gong, Z., 2011. Wnt signaling is required for early development of zebrafish swimbladder. PLoS One 6, http://dx.doi.org/10.1371/journal.pone.0018431.
Yin, A., Korzh, V., Gong, Z., 2012. Perturbation of zebrafish swim bladder development by enhancing Wnt signaling in Wif1 morphants. Biochim.Biophys. Acta—Mol. Cell Res. 1823, 236–244, http://dx.doi.org/10.1016/j.bbamcr.2011.09.018.